Organism: Cupriavidus pinatubonensis (strain JMP 134 / LMG 1197) (Cupriavidus necator (strain JMP 134))

Sub-pathway: isopentenyl diphosphate from 1-deoxy-D-xylulose 5-phosphate
Step 1 of 6: 1-deoxy-D-xylulose 5-phosphate reductoisomerase, gene dxr (Reut_A1875), UniProt Q470E3, EC 1.1.1.267
  1-deoxy-D-xylulose 5-phosphate + NADPH + H(+) => 2-C-methyl-D-erythritol 4-phosphate + NADP(+) [RHEA:13717]
  Cofactors: Mg(2+), Mn(2+)
  Evidence for the pathway: by sequence model
Step 2 of 6: 2-C-methyl-D-erythritol 4-phosphate cytidylyltransferase, gene ispD (Reut_A1361), UniProt Q472F2, EC 2.7.7.60
  2-C-methyl-D-erythritol 4-phosphate + CTP + H(+) = 4-CDP-2-C-methyl-D-erythritol + diphosphate [RHEA:13429]
  Evidence for the pathway: by sequence model
Step 3 of 6: 4-diphosphocytidyl-2-C-methyl-D-erythritol kinase, gene ispE (Reut_A0343), UniProt Q476F8, EC 2.7.1.148
  4-CDP-2-C-methyl-D-erythritol + ATP = 4-CDP-2-C-methyl-D-erythritol 2-phosphate + ADP + H(+) [RHEA:18437]
  Function: Catalyzes the phosphorylation of the position 2 hydroxy group of 4-diphosphocytidyl-2C-methyl-D-erythritol.
  Evidence for the pathway: by sequence model
Step 4 of 6: 2-C-methyl-D-erythritol 2,4-cyclodiphosphate synthase, gene ispF (Reut_A1362), UniProt Q472F1, EC 4.6.1.12
  4-CDP-2-C-methyl-D-erythritol 2-phosphate = 2-C-methyl-D-erythritol 2,4-cyclic diphosphate + CMP [RHEA:23864]
  Cofactors: a divalent metal cation
  Evidence for the pathway: by sequence model

Pathway: isopentenyl diphosphate biosynthesis via DXP pathway (isoprenoid biosynthesis) in Cupriavidus pinatubonensis (strain JMP 134 / LMG 1197) (Cupriavidus necator (strain JMP 134)).
